Text mining of the figure suggests these Homo sapiens genes: TXNRD1, SLC2A1, TXNRD3, NXNL1, TXNRD2

Caption: The nucleoredoxin-like 1 gene encodes for a superthioredoxin system. (a) In the absence of RdCVF signaling mediated by the complex BSG1/GLUT1, the reduction of oxidized RdCVFL in cones by thioredoxin reductase (TXNRD) and NADPH is limited by glucose uptake rate. (b) The extracellular truncated thioredoxin RdCVF accelerates glucose uptake by its interaction with the BSG1/GLUT1 complex at the surface of cones. The concentration of NADPH produced by the pentose phosphate pathway is increased. Consequently, the reduction of RdCVFL is ameliorated so that the combination of extracellular RdCVF and intracellular RdCVFL constitutes a superthioredoxin system. Glc: glucose, lact: lactate, and ROS: reactive oxygen species. Circles represent metabolites and their diameters and their concentrations. Yellow: glycolysis, Orange: triglyceride synthesis, and purple: pentose phosphate pathway.
Paper: Cell Signaling with Extracellular Thioredoxin and Thioredoxin-Like Proteins: Insight into Their Mechanisms of Action. Thierry Léveillard, et al. Oxid Med Cell Longev. 2017;2017:8475125. PMC5613632, Figure 5
Pathway figure: The nucleoredoxin-like 1 gene encodes for a superthioredoxin system
